Possible Homo sapiens genes, matched automatically to the figure's text: PIK3CA, PIK3CB, PIK3CD, PIK3CG, PIK3R3, PIK3R4, PIK3R5, PIK3R6, PIK3R1, PIK3R2, BRAF, IDO1, VEGFA, VEGFB, VEGFC, VEGFD, PGF, JAK2, NELFCD

Caption: Multiple factors within tumors promote immune tolerance and curb the anti-tumor immune response. Tumor cells secrete vascular endothelial growth factor A (VEGFA), and VEGF signaling decreases dendritic cell (DC) costimulatory molecule expression and T cell priming, and encourages the formation of myeloid derived suppressor cells (MDSCs). VEGF antagonists, either as a monoclonal antibody (mAb; such as bevacizumab) or small molecule inhibitors (for example, sunitinib) reverse these deleterious effects and promote formation of potent anti-tumor T cells. Tumor cells also produce inflammatory mediators that promote tumorigenesis as well as encourage suppressor cell formation; these can be inhibited with PI3K and BRAF inhibitors respectively. Tregs and MDSCs are two immunosuppressive cell types that dampen immune responses. Tregs secrete immunosuppressive cytokines, whereas MDSCs use indoleamine-pyrrole 2,3-dioxygenase (IDO) to deplete tryptophan and kill effector T cells. Sunitinib and imatinib both decrease the number and effectiveness of these suppressor cell types. Imatinib also directly inhibits IDO, decreasing MDSC suppressive capacity. Sunitinib and janus kinase 2 (JAK2) inhibitors also block the signal transducer and activator of transcription 3 (STAT3) pathway, an immunosuppressive pathway favoring differentiation into regulatory cells and tumor growth. Decreasing STAT3 signaling diminishes formation of regulatory T cells and promotes the formation of effector Th1 T cells secreting interferon-γ (IFNγ).
Paper: Combining Immunotherapy and Targeted Therapies in Cancer Treatment. Matthew Vanneman, et al. Nat Rev Cancer. ;12(4):237-251. PMC3967236, F3
Pathway figure: Combining Immunotherapy and Targeted Therapies in Cancer Treatment
